Kinetic measurements of one enzymatic reaction
Escherichia coli: Hydrolysing N-glycosyl compounds (EC 3.2.2), phnI (P16687). Source: Intermediates in the transformation of phosphonates to phosphate by bacteria (PMID 22089136).
  forward direction; rate law Michaelis-Menten; recombinant; pH 8.5, 30 °C; concentration(ATP) 0 to 0.0003 M, Km(ATP) 9.5e-05 ± 1.2e-05 M, kcat 1.4 ± 0.04 s^-1, kcat/Km(ATP) 1.3e+04 ± 2000 M^-1 s^-1, concentration(unknown compound) 5e-07 M

Reaction: ATP + H2O <-> Adenine + D-Ribose 5-triphosphate (SABIO-RK)